MNXR147067: protein-Npi-phospho-L-histidine:sugar phosphotransferase

Reaction: sucrose + Protein N(pi)-phospho-L-histidine = 2 H(+) + Protein histidine + sucrose 6(G)-phosphate
Mass and charge balanced.
Compounds:
- sucrose (MNXM1104180; chebi:17992), C12H22O11, charge 0, SMILES OC[C@H]1O[C@@](CO)(O[C@H]2O[C@H](CO)[C@@H](O)[C@H](O)[C@H]2O)[C@@H](O)[C@@H]1O
- Protein N(pi)-phospho-L-histidine (MNXM90093; keggC:C04261), C7H9N4O5P*2, charge 0, SMILES [*]NC(=O)[C@H](CC1=CN=CN1P(=O)(O)O)NC([*])=O
- H(+) (MNXM1; mnx:PROTON), H, charge 1, SMILES [H+]
- Protein histidine (MNXM3704; keggC:C00615), C7H8N4O2*2, charge 0, SMILES [*]NC(=O)[C@H](CC1=CNC=N1)NC([*])=O
- sucrose 6(G)-phosphate (MNXM725920; chebi:91002), C12H21O14P, charge -2, SMILES O=P([O-])([O-])OC[C@H]1O[C@H](O[C@]2(CO)O[C@H](CO)[C@@H](O)[C@@H]2O)[C@H](O)[C@@H](O)[C@@H]1O
EC numbers: 2.7.1.211 (protein-N(pi)-phosphohistidine--sucrose phosphotransferase)

The same reaction in each source database:
- KEGG R00811 (protein-Npi-phospho-L-histidine:sugar phosphotransferase): Sucrose + Protein N(pi)-phospho-L-histidine <=> Sucrose 6-phosphate + Protein histidine
- ModelSEED rxn39272 (protein-Npi-phospho-L-histidine:sugar phosphotransferase): Sucrose + Protein N-pros-phosphohistidine = Protein histidine + Sucrose 6-phosphate
